SynGO synapse annotation of Psd
GO-CAM causal activity model. Organism: Mus musculus.
Rationale: EFA6A was enriched in postsynaptic density fractions. EFA6A was localized in dendrites and dendritic spines. Immunogold particles for EFA6A were deposited preferentially on the post-synaptic side and distributed inside and near the PSD in the dendritic spine, with the highest density located between 60 and 90 nm from the post-synaptic plasma membrane.. Experimental description: Materials and methods Immunohistochemistry Under deep pentobarbital anesthesia (100 mg/kg of body weight, i.p.), four wild-type eight-week-old male C57BL/6N mice were perfused. Subcellular fractionation Forebrains from five adult male C57BL/6N mice were homogenized.
Gene products: Psd

Annotated activities:
1. activity of Psd [cell fractionation, electron microscopy, immunodetection assay, qualitative western immunoblotting: PMID 24261326]
   occurs in: postsynaptic density, intracellular component (part of hippocampal formation) [PMID 24261326]